Candidate Homo sapiens genes, from OCR of the figure and alias matching: BRCA2, FANCD2, PSEN1, DECR1, ATP8A2, APRT, MFAP1, PPA1, NPY4R, NPY4R2

Caption: Aerobactin biosynthesis is catalyzed by four enzymes. A. IucD and IucB catalyze the sequential hydroxylation and acetylation of the N6 amino group of lysine to produce N6-acetyl-N6-hydroxylysine (ahLys). B. Two molecules of ahLys are then sequentially installed on the primary carboxylates of citrate to form aerobactin. C. The two-step reaction catalyzed by IucA involves the initial adenylation of citrate to form the citryl-AMP intermediate. This reacts in a second partial reaction with the α-amino group of ahLys to form the biosynthetic intermediate harboring a single ahLys adduct.
Paper: The Siderophore Synthetase IucA of the Aerobactin Biosynthetic Pathway Uses an Ordered Mechanism. Lisa S. Mydy, et al. Biochemistry. ;59(23):2143-2153. PMC7325057, F1
Pathway figure: Aerobactin biosynthesis
